MNXR171706: reaction in the MetaNetX namespace

Reaction: UDP + H(+) + 16,17-didehydropregnenolone 3-beta-D-glucoside = UDP-alpha-D-glucose + 16,17-didehydropregnenolone
Mass and charge balanced.
Compounds:
- UDP (MNXM1102128; chebi:58223), C9H11N2O12P2, charge -3, SMILES O=C1C=CN([C@@H]2O[C@H](COP(=O)([O-])OP(=O)([O-])[O-])[C@@H](O)[C@H]2O)C(=O)N1
- H(+) (MNXM1; mnx:PROTON), H, charge 1, SMILES [H+]
- 16,17-didehydropregnenolone 3-beta-D-glucoside (MNXM747832; chebi:145050), C27H40O7, charge 0, SMILES CC(=O)C1=CC[C@H]2[C@@H]3CC=C4C[C@@H](O[C@@H]5O[C@H](CO)[C@@H](O)[C@H](O)[C@H]5O)CC[C@]4(C)[C@H]3CC[C@]12C
- UDP-alpha-D-glucose (MNXM1364019; chebi:58885), C15H22N2O17P2, charge -2, SMILES O=C1C=CN([C@@H]2O[C@H](COP(=O)([O-])OP(=O)([O-])O[C@H]3O[C@H](CO)[C@@H](O)[C@H](O)[C@H]3O)[C@@H](O)[C@H]2O)C(=O)N1
- 16,17-didehydropregnenolone (MNXM734339; chebi:27486), C21H30O2, charge 0, SMILES CC(=O)C1=CC[C@H]2[C@@H]3CC=C4C[C@@H](O)CC[C@]4(C)[C@H]3CC[C@]12C

The same reaction in each source database:
- Rhea 61816: 16,17-didehydropregnenolone + UDP-alpha-D-glucose = 16,17-didehydropregnenolone 3-beta-D-glucoside + UDP + H(+)
